Mitochondrial superoxide dismutase 2 mediates Gamma-irradiation-induced cancer cell invasion
Mitochondrial superoxide dismutase 2 mediates γ-irradiation-induced cancer cell invasion. Chan-Hun Jung, et al. Exp Mol Med. 2019 Feb;51(2):14. PMC6372678, F6

STAT3 stimulated by IR via the p53/SULF2/β-catenin/IL-6 pathway induces Bcl-XL and SOD2 expression. Bcl-XL increases the ability of complex I to produce O2•−, and SOD2 converts mitochondrial O2•− to H2O2, which, in turn, acts as a signaling molecule to promote cell invasion

Text mining of the figure suggests these Homo sapiens genes: SULF2, CTNNB1, STAT3, SOD2, SRC
